MNXR170872: reaction in the MetaNetX namespace

Reaction: L-cysteinyl-[protein] (MNXM1089926) + methylglyoxal (MNXM310) = S-(1-hydroxy-2-oxopropyl)-L-cysteinyl-[protein] (MNXM1090471)
Not balanced or not checked.

The same reaction in each source database:
- Rhea 57184: methylglyoxal + L-cysteinyl-[protein] = S-(1-hydroxy-2-oxopropyl)-L-cysteinyl-[protein]
